Organism: Homo sapiens
Source: CORUM
Cell line: HEK293 cells
Purification: fluorescent resonance energy transfer; fluorescence microscopy
Reference: PMID 23297229

Subunits (4):
- ARRB2 (arrestin beta 2): Beta-arrestin-2
- GNB1 (G protein subunit beta 1): Guanine nucleotide-binding protein G(I)/G(S)/G(T) subunit beta-1
- GNG2 (G protein subunit gamma 2): Guanine nucleotide-binding protein G(I)/G(S)/G(O) subunit gamma-2
- PTH1R (parathyroid hormone 1 receptor): Parathyroid hormone/parathyroid hormone-related peptide receptor

Complex: ARRB2-GNB1-GNG2-PTH1R complex
Results strongly support a scaffolding role for arrestin that results in the stabilization of a complex of PTHR and Gbeta/gamma that accelerates G-protein activation and increases the steady-state levels of active Gs, thus resulting in prolonged generation of cAMP.
Functions: plasma membrane; G protein-coupled receptor signaling pathway; cAMP-mediated signaling
Drugs: PTHR forms a ternary complex that includes arrestin and the Gbeta-gamma dimer in response to parathyroid hormone (PTH) stimulation, which in turn causes an accelerated rate of G(S) activation and increases the steady-state levels of activated G(S), leading to prolonged generation of cAMP.
